Organism: Escherichia coli str. K-12 substr. MG1655
Source: Abasy Atlas
Method: natural decomposition of the regulatory network into locally independent modules

Genes:
- agaA: predicted truncated N-acetylgalactosamine-6-phosphate deacetylase
- agaB: galactosamine PTS permease (cryptic) - AgaB subunit
- agaC: galactosamine PTS permease (cryptic) - AgaC subunit
- agaD: galactosamine PTS permease (cryptic) - AgaD subunit
- agaI: predicted galactosamine-6-phosphate isomerase
- agaR: AgaR DNA-binding transcriptional repressor
- agaS: putative tagatose-6-phosphate aldose/ketose isomerase
- agaV: N-acetyl-D-galactosamine PTS permease (cryptic) - AgaV subunit
- agaW: N-acetyl-D-galactosamine PTS permease (cryptic) - AgaW subunit (pseudogene)
- kbaY: KbaY
- kbaZ

Regulatory module: Module M36: carbohydrate metabolic process
Enriched processes: carbohydrate metabolic process (GO:0005975, q = 3.7e-04); phosphoenolpyruvate-dependent sugar phosphotransferase system (GO:0009401, q = 2.9e-05); D-tagatose 6-phosphate catabolic process (GO:2001059, q = 2.0e-03)
